YLR363W-A (SGD:S000007620)
Organism: Saccharomyces cerevisiae S288C
Type: Gene Ontology causal activity model

Annotated activities:
- YLR363W-A has no recorded biological process [no data found: GO_REF:0000015]
- YLR363W-A has no recorded molecular function [no data found: GO_REF:0000015]
Other statements:
- YLR363W-A (located in nucleus) [high throughput direct assay: PMID 22842922]